MNXR114448: aurachin B:NAD+ 3-oxidoreductase

Reaction: NADH + 4-hydroxy-2-methyl-3-oxo-4-[(2E,6E)-farnesyl]-3,4-dihydroquinoline 1-oxide = aurachin B + NAD(+) + H2O
Mass and charge balanced.
EC numbers: 1.1.1.394 (aurachin B dehydrogenase)

The same reaction in each source database:
- KEGG R11149 (aurachin B:NAD+ 3-oxidoreductase): Aurachin B + NAD+ + H2O <=> 4-Hydroxy-2-methyl-3-oxo-4-[(2E,6E)-farnesyl]-3,4-dihydroquinoline 1-oxide + NADH + H+
- MetaCyc RXN-17420: aurachin B + NAD+ + H2O = 4-hydroxy-2-methyl-3-oxo-4-farnesyl-3,4-dihydroquinoline-1-oxide + NADH + H+
- Rhea 48720: aurachin B + NAD(+) + H2O = 4-hydroxy-2-methyl-3-oxo-4-[(2E,6E)-farnesyl]-3,4-dihydroquinoline 1-oxide + NADH
- ModelSEED rxn42270: H2O + NAD + aurachin B = NADH + 4-hydroxy-2-methyl-3-oxo-4-farnesyl-3,4-dihydroquinoline-1-oxide
